Curated chemical-gene interactions, Comparative Toxicogenomics Database
Organism: Sus scrofa

Interactions in context:
- [the compound co-treated with fucoidan co-treated with Minerals] promotes the reaction [Lipopolysaccharides results in increased expression of TNF mRNA] (PMID 21948611)

Compound: laminaran (MeSH C008247)
